(2E,6E)-farnesyl-diphosphate diphosphate-lyase [(E)-gamma-bisabolene-forming]
KEGG reaction R09619

Equation
trans,trans-Farnesyl diphosphate <=> (E)-gamma-Bisabolene + Diphosphate

Compounds
* Diphosphate (C00013, H4P2O7)
* trans,trans-Farnesyl diphosphate (C00448, C15H28O7P2)
* (E)-gamma-Bisabolene (C19748, C15H24)

Substrate-product pairs
* trans,trans-Farnesyl diphosphate / (E)-gamma-Bisabolene (RC02585)

Pathways
* Sesquiterpenoid and triterpenoid biosynthesis (map00909)

Enzymes
* (E)-gamma-bisabolene synthase (EC 4.2.3.59)

Orthologs
* (E)-gamma-bisabolene synthase (TPS3, K15796)

Cross-references
* RHEA: 28301
